MED7
Organism: Homo sapiens
Identifier: O43513
Protein name: Mediator of RNA polymerase II transcription subunit 7

Regulation collected from pathway and interaction resources:
1. ESR2 (Estrogen receptor beta) induces transcription of MED7 [HTRI, HTRIdb, DoRothEA confidence D; PMID 20034404]
2. FOXP3 (Forkhead box protein P3) regulates transcription of MED7 [HTRIdb; PMID 20554955]
3. Binding partners, no direction known: CDK19 [HINT, SPIKE; PMID 32707033, 33961781, 17145710]; HGS [HINT, HPRD, IntAct, SPIKE; PMID 26871637, 16189514, 16713569]; MED1 [HINT, IntAct; PMID 24882805, 33961781]; MED10 [HINT, IntAct, SPIKE; PMID 14576168, 15175163, 24882805, 33707221, 33902107, 33958484, 33961781, 35271311, 36201575, 17145710]; MED14 [HINT, SPIKE; PMID 33707221, 33902107, 33958484, 33961781, 35271311, 36201575, 17145710]; MED19 [HINT, SPIKE; PMID 14576168, 15175163, 21729782, 33958484, 33961781, 35271311, 36201575, 17145710]; MED21 [HINT, IntAct; PMID 24882805, 33707221, 33902107, 33958484, 33961781, 35271311, 36201575]; MED26 [HINT, IntAct, SPIKE; PMID 15175163, 21729782, 24882805, 33958484, 33961781, 36201575, 17145710]; MED29 [HINT, SPIKE; PMID 15175163, 33961781, 35271311, 17145710]; MED31 [HINT, IntAct, Lit-BM-17; PMID 33707221, 33902107, 33958484, 33961781, 35271311, 20211142, 26186194]; MED8 [HINT, HPRD; PMID 33961781, 35271311, 12584197]; MED9 [HINT, HPRD, SPIKE; PMID 14638676, 15175163, 33707221, 33902107, 33958484, 33961781, 35271311, 36201575, 17145710]

Intercellular roles and location: intracellular